# NFYB (nuclear transcription factor Y subunit beta)

Organism: Homo sapiens
Source: CollecTRI
Content: signed transcription factor to target gene interactions collected from curated and text-mined resources

Activated targets (14):
- SOX18 (SRY-box transcription factor 18): SIGNOR, TRRUST; PMID 18496767
- PHGDH (phosphoglycerate dehydrogenase): SIGNOR; PMID 18378410
- HSPA1B (heat shock protein family A (Hsp70) member 1B): Pavlidis2021; PMID 24041570
- CCND2 (cyclin D2): TRRUST; PMID 9339900
- GFI1B (growth factor independent 1B transcriptional repressor): SIGNOR, TRRUST; PMID 19965638
- FXR2 (FMR1 autosomal homolog 2): TRRUST; PMID 16886907
- TPH1 (tryptophan hydroxylase 1): TRRUST; PMID 9645961
- UQCRQ (ubiquinol-cytochrome c reductase complex III subunit VII): GEREDB; PMID 8596431
- GCH1 (GTP cyclohydrolase 1): SIGNOR; PMID 15496512
- ACTB (actin beta): DoRothEA-A; PMID 1762920
- HSPA1A (heat shock protein family A (Hsp70) member 1A): Pavlidis2021; PMID 24041570
- GATA4 (GATA binding protein 4): GEREDB; PMID 21059997
- CDKN1B (cyclin dependent kinase inhibitor 1B): TRRUST; PMID 15064717
- IL10 (interleukin 10): CytReg; PMID 16256199

Repressed targets (2):
- IL4 (interleukin 4): CytReg; PMID 7930616
- TOP2A (DNA topoisomerase II alpha): ExTRI, NTNU curated; PMID 21252292

Targets with no sign in the literature, counted as activated by default (24):
- ABCB1 (ATP binding cassette subfamily B member 1): TRRUST; PMID 18234965
- ABI3 (ABI family member 3): ExTRI; PMID 23550615
- ABO (ABO, alpha 1-3-N-acetylgalactosaminyltransferase and alpha 1-3-galactosyltransferase): GEREDB; PMID 10077971
- CD74 (CD74 molecule): ExTRI; PMID 11160854
- CDC25B (cell division cycle 25B): ExTRI; PMID 22132193
- CIITA (class II major histocompatibility complex transactivator): ExTRI; PMID 10913187, 12697811
- COL11A1 (collagen type XI alpha 1 chain): GEREDB; PMID 12805369
- COL1A2 (collagen type I alpha 2 chain): GEREDB; PMID 7814413
- COL5A3 (collagen type V alpha 3 chain): GEREDB; PMID 20424664
- CYC1 (cytochrome c1): GEREDB; PMID 2676721
- FAS (Fas cell surface death receptor): TRRUST; PMID 9261184
- FOS (Fos proto-oncogene, AP-1 transcription factor subunit): TRRUST; PMID 23595228
- HBB (hemoglobin subunit beta): TRRUST; PMID 15833715
- HLA-E (major histocompatibility complex, class I, E): ExTRI; PMID 12697811
- HOXB7 (homeobox B7): TRRUST; PMID 12697323
- IER5 (immediate early response 5): ExTRI; PMID 22132193
- IGFBP1 (insulin like growth factor binding protein 1): HTRI; PMID 10687862
- KCNA1 (potassium voltage-gated channel subfamily A member 1): ExTRI; PMID 7592651, 8760361, 9442396
- LPIN1 (lipin 1): TRRUST; PMID 19553673
- NFYA (nuclear transcription factor Y subunit alpha): ExTRI; PMID 12857858
- RFX5 (regulatory factor X5): ExTRI; PMID 12697811
- SOX3 (SRY-box transcription factor 3): TRRUST; PMID 19799567
- STK11 (serine/threonine kinase 11): TRRUST; PMID 22412893
- TNFSF11 (TNF superfamily member 11): CytReg; PMID 15601870
